Relations of Homo sapiens LAT2 in Comparative Toxicogenomics Database, through Pathway Commons
Gene-to-gene relations here were derived automatically, often by joining two papers through a shared chemical. They need not mean that one gene acts on the other.

LAT2 catalyses a step that precedes the step catalysed by IL1B [PMID 32587277]; SLC9A7 [PMID 11279194, 32587277].
LAT2 changes the state of ATP5PF [PMID 15949477, 32587277]; BCL2 [PMID 17136320, 32587277]; BID [PMID 19464277, 23660334, 32587277]; CASP3 [PMID 19464277, 23660334, 26884717, 32587277]; IL2 [PMID 22429591, 32587277]; MMP2 [PMID 11929863, 17561096, 32587277]; PARP1 [PMID 24100277, 32587277]; PRNP [PMID 19697239, 32587277]; PTK2 [PMID 16124896, 17888894, 19464277, 22440610, 22710416, 23660334 and 2 more]; TP53 [PMID 17136320, 22886373, 32587277].
LAT2 controls consumption of ethanol [PMID 32587277].
LAT2 controls expression of CASP8 [PMID 32587277]; ITGAM [PMID 32587277]; ITGAX [PMID 32587277].
LAT2 controls production of reactive oxygen species [PMID 32587277].
LAT2 has its expression controlled by CSF2; FLT3LG; IL3; KITLG; PPARA [PMID 19710929].
LAT2 is affected by 2-bromohexadecanoic acid [PMID 23001822]; 8-Br-cAMP [PMID 22079614]; Arsenic Trioxide [PMID 19128835, 32587277]; BKM120 [PMID 36139627]; FR900359 [PMID 37730182]; N(alpha)-methyl-L-tryptophan [PMID 31054353]; N-benzyloxycarbonyl-L-leucyl-L-leucyl-L-leucinal [PMID 23001822]; O-methyleugenol [PMID 32234424]; Resveratrol [PMID 23557933]; acrolein [PMID 32699268]; acrylamide [PMID 32763439]; aflatoxin B1 [PMID 30157460]; aldehyde [PMID 25014914]; all-trans-retinoic acid [PMID 23724009]; alpha-pinene [PMID 32699268]; aristolochic acid A [PMID 33212167]; benzo[a]pyrene [PMID 20064835, 27901495, 32234424]; butanal [PMID 26079696]; cadmium atom [PMID 35301059]; calcitriol [PMID 21592394]; chlorpyrifos [PMID 26299976]; copper(II) sulfate [PMID 19549813]; ethyl methanesulfonate [PMID 23649840]; formaldehyde [PMID 23649840]; ixazomib [PMID 23001822].
LAT2 is affected by lead(0) [PMID 19921347]; methyl methanesulfonate [PMID 23649840]; nickel atom [PMID 25583101]; ozone [PMID 32699268]; paraoxon [PMID 24413757]; pentanal [PMID 26079696]; perifosine [PMID 23001822]; pirinixic acid [PMID 19710929]; propanal [PMID 26079696]; silicon dioxide [PMID 23806026]; sodium dichromate [PMID 17685462]; sotorasib [PMID 36139627]; temozolomide [PMID 31758290]; testosterone [PMID 21592394]; trametinib [PMID 36139627]; valproic acid [PMID 29154799]; volatile organic compound [PMID 32699268]; wortmannin [PMID 23001822].